L-Tyrosyl-[pcp] (cpd13432) in ModelSEED biochemistry

formula C9H11NO2RS, charge 1, mass 197.0; SMILES *SC(=O)[C@@H]([NH3+])Cc1ccc(O)cc1

KEGG C12461

Formed in:
- ATP + L-Tyrosine <=> PPi + AMP + L-Tyrosyl-[pcp] (rxn07154)
Consumed in:
- O2 + 2 H+ + L-Tyrosyl-[pcp] <=> H2O + beta-Hydroxy-L-tyrosyl-[pcp] (rxn07155)